MNXR135365: Steroid,hydrogen-donor:oxygen oxidoreductase (17-alpha-hydroxylating)

Reaction: AH2 + 11beta-hydroxyprogesterone + O2 = A + 21-deoxycortisol + H2O
Not balanced or not checked.
Compounds:
- AH2 (MNXM1102421; seedM:cpd11610)
- 11beta-hydroxyprogesterone (MNXM1369116; chebi:28247), C21H30O3, charge 0, SMILES CC(=O)[C@H]1CC[C@H]2[C@@H]3CCC4=CC(=O)CC[C@]4(C)[C@H]3[C@@H](O)C[C@]12C
- O2 (MNXM735438; chebi:15379), O2, charge 0, SMILES O=O
- A (MNXM35; chebi:13193), H4*, charge 0, SMILES [H][*]([H])([H])[H]
- 21-deoxycortisol (MNXM734569; chebi:28697), C21H30O4, charge 0, SMILES CC(=O)[C@@]1(O)CC[C@H]2[C@@H]3CCC4=CC(=O)CC[C@]4(C)[C@H]3[C@@H](O)C[C@@]21C
- H2O (WATER; mnx:WATER), H2O, charge 0, SMILES [H]O[H]
EC numbers: 1.14.99.9 (Transferred entry: 1.14.14.19)

The same reaction in each source database:
- ModelSEED rxn06797 (Steroid,hydrogen-donor:oxygen oxidoreductase (17-alpha-hydroxylating); (17-alpha-hydroxylating); R04852; Steroid,hydrogen-donor:oxygen oxidoreductase): H2O + 21-Deoxycortisol + A = O2 + 11beta-Hydroxyprogesterone + AH2
